MNXR96752: Citrate transport via succinate antiport

Reaction: citrate [side 1] + succinate [side 2] = citrate [side 2] + succinate [side 1]
Mass and charge balanced. Transport between compartments.
Compounds:
- citrate (MNXM1107752; chebi:16947), C6H5O7, charge -3, SMILES O=C([O-])CC(O)(CC(=O)[O-])C(=O)[O-]
- succinate (MNXM25; chebi:30031), C4H4O4, charge -2, SMILES O=C([O-])CCC(=O)[O-]
EC numbers: 2.A.29.7.2

The same reaction in each source database:
- BiGG CITt7 (Citrate transport via succinate antiport): Citrate [cytosol] + Succinate [extracellular] = Succinate [cytosol] + Citrate [extracellular]
- BiGG CITt7pp (Citrate transport via succinate antiport (periplasm)): Citrate [cytosol] + Succinate [periplasm] = Succinate [cytosol] + Citrate [periplasm]
- BiGG r0915 (Mitochondrial Carrier (MC)): Succinate [cytosol] + Citrate [mitochondrion] = Citrate [cytosol] + Succinate [mitochondrion]
- MetaCyc TRANS-RXN0-201 (citrate:succinate antiport): succinate [inside] + citrate [outside] <=> citrate [inside] + succinate [outside]
- Rhea 28835: citrate(out) + succinate(in) = citrate(in) + succinate(out)
- ModelSEED rxn08216 (TRANS-RXN0-201.cp; Citrate transport via succinate antiport; citrate:succinate antiport): Succinate [inside] + Citrate [outside] = Succinate [outside] + Citrate [inside]
- ModelSEED rxn10150 (Citrate transport via succinate antiport; CITt7; TRANS-RXN0-201.cp; citrate:succinate antiport): Succinate [inside] + Citrate [outside] = Succinate [outside] + Citrate [inside]
- VMH CITt7: Succinate [cytosol] + Citrate [extracellular] => Citrate [cytosol] + Succinate [extracellular]
- VMH CITt7pp: Succinate [cytosol] + Citrate [periplasm] => Citrate [cytosol] + Succinate [periplasm]
- VMH r0915: Citrate [cytosol] + Succinate [mitochondrion] => Citrate [mitochondrion] + Succinate [cytosol]
